Candidate Homo sapiens genes, from OCR of the figure and alias matching: GBA1, GBA1LP, GBA3, SHBG, CCHCR1, TKT, DDR2, TALDO1, LRSAM1, RPIA, ATP8A2, MSMB, APRT, MFAP1, PPP5C, PPT1, IMPA1, BRAP

Caption: a, b Potential routes of ribose-5-phosphate (R5P) synthesis—SBPase-TKT, TAL-TKT, TKT-RuPE-RPI and oxiPPP-RPI pathways. R5P produced via PPP is a substrate for phosphoribosyl-pyrophosphate synthetase (PRPS) to make PRPP, a crucial precursor for nucleotide biogenesis. c SBPase disruption enables the R5P synthesis through other routes. d The ΔsbpaseΔtal strain meets its need for R5P via the TKT-RuPE-RPI, oxiPPP-RPI and TKT-mediated pathways. However, None of these routes appear to be adequate for parasite growth. e The supply of R5P depends on the oxiPPP-RPI and TKT-mediated pathways in the ΔsbpaseΔtalΔrupe strain. f TKT cooperates with SBPase, TAL and RuPE-RPI pathways to satisfy R5P requirements. Mutants lacking TKT rely only on the oxiPPP-RPI pathway for supplying R5P, which may not be sufficient. g Deletion of PRPS blocks the biosynthesis of PRPP and parasite growth, even though PPP can provide R5P
Paper: Metabolic plasticity, essentiality and therapeutic potential of ribose-5-phosphate synthesis in Toxoplasma gondii. Xuefang Guo, et al. Nat Commun. 2024;15(NA). PMC11001932, F8
Pathway figure: Ribose-5-phosphate synthesis and utilization in Toxoplasma in disparate environments
